Automatic matches of the figure's words to Homo sapiens gene names (unchecked): CD28, CD80, CD86, CD4, CD40, CTLA4, SYK, ZAP70, BCR, CDC42, BTK, CSK, PDK1, GATA4, FLT3, GRB2, MDM2, GAB2, EPO, MTOR, RBX1, EIF4E, ARNT, CUL2, ELK1, BAD

Caption: Immune therapy leads to activation of stimulatory pathways in responding subjects. Examples of activated pathways are shown. The CD28 co-stimulatory, nuclear factor of activated T-cell (NFAT) and HIFα pathways were relatively up-regulated () for responding subjects. Another key pathway (IPA) differentially regulated in R vs. NR PBLs was the Flt3 signaling pathway (fms-like tyrosine kinase receptor-3; CD135) in which genes were overall down-regulated in non-responding patients but up-regulated in responding patients (). To determine whether the genes picked by ingenuity software are able to discriminate between responding and non-responding patients, we performed supervised (selected genes) clustering analysis of genes important for Flt3 signaling. This clearly grouped responders and non-responders in 2 distinct groups (), strengthening the IPA-result. Supervised clusters of pathways in 4A–4C led to similar results (data not shown).
Paper: Gene Expression Profile of Peripheral Blood Lymphocytes from Renal Cell Carcinoma Patients Treated with IL-2, Interferon-α and Dendritic Cell Vaccine. Benita Wolf, et al. PLoS One. 2012;7(12):e50221. PMC3513309, F4
Pathway figure: Gene Expression Profile of Peripheral Blood Lymphocytes from Renal Cell Carcinoma Patients Treated with IL-2, InterferonA and Dendritic Cell Vaccine.
